Relations of Homo sapiens PIK3C2A in Comparative Toxicogenomics Database, through Pathway Commons
This database curates links between chemicals and genes. Its gene-to-gene pairs are inferred by rule, often only because both genes are linked to the same chemical, so the cited papers may not show a direct effect.

PIK3C2A has its expression controlled by NOG [PMID 27188386].
PIK3C2A has its state changed by AQP7 [PMID 11972053, 32406909]; AQP9 [PMID 11972053, 19341753, 32406909]; AS3MT [PMID 28537708, 32406909]; CTSL [PMID 23968587, 32406909]; GSTO1 [PMID 16930657, 32406909]; PNP [PMID 12928150, 19248796, 32406909]; SLCO1B1 [PMID 16479312, 32406909].
PIK3C2A is affected by (-)-demecolcine [PMID 23649840]; 1-nitropyrene [PMID 19041380]; 17beta-estradiol [PMID 19167446]; 5-aza-2'-deoxycytidine [PMID 21095227]; FR900359 [PMID 37730182]; Lactic Acid [PMID 30851411]; Vincristine [PMID 23649840]; Zinc deficiency [PMID 19071009]; acetylsalicylic acid [PMID 11906190]; aflatoxin B1 [PMID 30157460]; aflatoxin M1 [PMID 30928695]; aristolochic acid A [PMID 33212167]; arsenite(3-) [PMID 32406909]; atrazine [PMID 18585445]; avobenzone [PMID 31016361]; benzo[a]pyrene [PMID 30157460]; benzo[a]pyrene diol epoxide I [PMID 19150397, 20018196]; butanal [PMID 30002397]; cadmium dichloride [PMID 26472689]; caffeine [PMID 35688186]; carbamazepine [PMID 24752500]; chenodeoxycholic acid [PMID 33819548]; clorgyline [PMID 19691856]; cobalt dichloride [PMID 19320972]; copper(II) sulfate [PMID 19549813].
PIK3C2A is affected by coumestrol [PMID 19167446]; curcumin [PMID 26409325]; deoxycholic acid [PMID 33819548]; diclofenac [PMID 24752500]; dorsomorphin [PMID 27188386]; formaldehyde [PMID 20655997]; glycochenodeoxycholic acid [PMID 33819548]; glycocholic acid [PMID 33819548]; glycodeoxycholic acid [PMID 33819548]; heptanal [PMID 30002397]; hexadecanoic acid [PMID 30547786]; hexanal [PMID 30002397]; isoflavones [PMID 17374662]; nonanal [PMID 30002397]; octanal [PMID 30002397]; oleic acid [PMID 30547786]; p-chloromercuribenzoic acid [PMID 26272509]; paracetamol [PMID 21420995, 33387578, 33819548]; pentanal [PMID 30002397]; perfluorooctanoic acid [PMID 23978341]; phenylmercury acetate [PMID 27188386]; propanal [PMID 30002397]; quercitrin [PMID 25193878]; sorafenib [PMID 26409325]; sunitinib [PMID 31533062].
PIK3C2A is affected by tartrazine [PMID 33819548]; thimerosal [PMID 27188386]; trichostatin A [PMID 24935251, 26272509, 26705709]; triclosan [PMID 33819548]; valproic acid [PMID 23179753, 26705709, 29154799]; zoledronic acid [PMID 20977926].
PIK3C2A is in a complex with G3BP1.